Selenocysteine metabolism

Organism: Neospora caninum Liverpool
Source: Library of Apicomplexan Metabolic Pathways (LAMP)

Selenocysteine (SEC; one letter abbreviation: U) is the 21st amino acid encoded by UGA codon. This amino acid is rarely present in proteins called selenoproteins. Selenocysteine is analogous to cysteine and the sulphur residue is replaced by a selenium residue. Selenocysteine have lower pKa and higher reduction potential than cysteine providing the enzymes’ redox centres with increased catalytic efficiency [1]. As UGA is a stop codon, UGA coding Selenocysteine is identified with a stem-loop structure called SElenoCysteine Insertion sequence (SECIS). SECIS is present in the 3’ untranslated region of selenoprotein genes [2]. The four nucleotide AUGA segment of eukaryotic canonical SECIS element is previously considered invariant. In addition to it, noncanonical SECIS element with GGGA sequence was identified in Toxoplasma gondii and Neospora caninum. The analysis of EST sequences of T. gondii and N. caninum by Novoselov et al has suggested the presence of selenoprotein homologues of Sel S, Sel W, Sel T, Sel K and Sel Q in T. gondii and the first three in N. caninum [3]. Of these, Sel Q, Sel K and Sel S and SEL T are identified in N. caninum gene models in ToxoDB. Of these, Sel T is missing in T. gondii gene models. The comparison of gene models in ToxoDB to the predicted protein sequences in [3] showed that these selenocysteine-specific UGA codons are either considered as stop codons (TGME49_116600, TGME49_073770, TGME49_112640) or as part of intron (NCLIV_041980) in gene models.
The four-nucleotide segment AUGA/GGGA of SECIS is important for the interaction with SECIS binding protein, SBP2, which is essential for the selenocysteine incorporation and translation of selenoprotein mRNAs [4, 5]. The SBP protein is not identified in N. caninum, T. gondii or Plasmodium falciparum genomes. UGA codon of selenocysteine is decoded by a specific elongation factor SelB in eubacteria and its mammalian homolog mSelB was also identified [6, 7]. SPB forms a complex with Selenocysteine-specific elongation factor and the SEC-specific tRNA and the interaction of this complex is essential for encoding UGA codon with selenocysteine [8]. Both tRNASEC and SEC-specific elongation factors are present in P. falciparum , N. caninum and T. gondii. Two other factors which regulate selenoprotein expression are soluble liver antigen (SLA) and SECp43. SLA has been demonstrated to be involved in interaction with tRNASEC [9] and selenophosphate synthase I (SPS1, also known as selenium, water dikinase) [10]. SECp43 interacts with all these factors including SLA and involved in regulation of cellular localisation of SLA and tRNASEC [9, 10]. SLA is present in genomes of Plasmodium species and T. gondii and N. caninum.
As selenoprotein biosynthesis is a metabolic capability present in both Plasmodium species and Coccidia, Selenocysteine biosynthesis pathway is also present in MPMP. The enzymes which are involved in the catalysis of selenate to selenide are not identified in P. falciparum. The analysis of KEGG database suggested that most of the reactions are spontaneous and the two enzyme catalysed reactions involved in the conversion of slenate to 3’-phosphoadenylyl selenate are catalysed by the enzymatic activities of 2.7.7.4 and 2.7.1.25. These enzymes catalyse the conversion of sulfate to 3’-phosphoadenylyl sulfate and can also catalyse the above mentioned reactions. The ortholog of human bifunctional 2.7.7.4/2.7.1.25 enzyme is also present in T. gondii and N. caninum genomes.
List of genes annotated as tRNA-SEC in N. caninum genome
Genes encoding selenoproteins present in the N. caninum genome
Sources of metabolites

Enzymes:
- Thioredoxin reductase; EC Number: 1.8.1.9; Gene id: NCLIV_053860
- Thioredoxin reductase; EC Number: 1.8.1.9; Gene id: NCLIV_063590
- Bifunctional sulfate adenylyltransferase/adenylyl-sulfate kinase; EC Number: 2.7.7.4; 2.7.1.25; Gene id: NCLIV_023840
- Selenide, water dikinase; EC Number: 2.7.9.3; Gene id: NCLIV_019590
- L-seryl-tRNA(Sec) selenium transferase; EC Number: 2.9.1.1; Gene id: Missing in annotation
- Selenocysteine lyase; EC Number: 4.4.1.16; Gene id: NCLIV_059990
- Ser-tRNA ligase; EC Number: 6.1.1.11; Gene id: NCLIV_035390
- Ser-tRNA ligase; EC Number: 6.1.1.11; Gene id: NCLIV_066770
- Soluble liver antigen (SLA/LP); EC Number: none; Gene id: NCLIV_057930
- Selenocysteine-specific elongation factor; EC Number: none; Gene id: NCLIV_059360
- SECIS binding protein; EC Number: none; Gene id: Missing in annotation
- other listed genes: NC_LIV_tRNA_020010
- SELK; Gene id: NCLIV_059050
- SELQ; Gene id: NCLIV_033940
- SELS; Gene id: NCLIV_056150
- SELT; Gene id: NCLIV_041980
- SELW; Gene id: Missing in annotation
- substrate Selenate, from Host
